MTOR signalling pathway, highlighting mTORC1 and interactions that regulate canonical initiation
Circadian Control of Protein Synthesis. Nathan R. James, et al. Bioessays. 2024 Dec 12;47(3). PMC11848126, F2

The mTOR signalling pathway, highlighting mTORC1 and interactions that regulate canonical initiation. Green shows procanonical factors, red shows anticanonical factors, and orange shows proteins implicated in the circadian TTFL (which may promote or suppress canonical initiation, depending on context). Solid lines represent direct interactions; dotted lines represent interactions that might be indirect. For regulatory proteins with multiple paralogues, such as AKT1, S6Kβ1, and 4E‐BP1, the related proteins are assumed to function similarly and only one paralogue is shown. Note how multiple branches converge on the cap‐binding complex and the 43S preinitiation complex, which must come together for translational initiation

Automatic matches of the figure's words to Homo sapiens gene names (unchecked): PDPK1, AKT1, ULK1, RHEB, CRY2, PTEN, CLOCK, MTOR, NCBP1, LARP1, ATF4, PASK, EEF1A1, MAF1, PDCD4, EEF2K, DAPK1, EEF2, IGBP1
